Reaction: NADH (MNXM10) + H(+) (MNXM1) + 4-hydroxybutyraldehyde (MNXM37518) = butane-1,4-diol (MNXM16407) + NAD(+) (MNXM8)
Mass and charge balanced.

The same reaction in each source database:
- ModelSEED: NADH + H+ + 4-hydroxybutanal = NAD + 1,4 butylene glycol

Names: 4-hydroxybutanal dehydrogenase; RXN-12595.c.metaexp.NAD_NADH
EC numbers: 1.1.1.-
Source identifiers: ModelSEED rxn37167
MetaNetX MNXR182217
